# HNRNPA0
Organism: Homo sapiens
Identifier: Q13151
Protein name: Heterogeneous nuclear ribonucleoprotein A0

Regulation collected from pathway and interaction resources:
1. MAPKAPK2 (MAP kinase-activated protein kinase 2) activates HNRNPA0 [HPRD, PhosphoPoint, PhosphoSite, REACH, SIGNOR, SPIKE, Sparser, dbPTM, iPTMnet; PMID 12456657, 26602816, 25716654, 21173571, 17287340, 20932473]
2. E2F4 (Transcription factor E2F4) regulates transcription of HNRNPA0 [HTRIdb, PAZAR, ReMap, DoRothEA confidence B; PMID 17531812]
3. Phosphorylation at Ser84 by MAPKAPK2 [PhosphoSite, REACH, SIGNOR, Sparser, dbPTM; PMID 12456657, 25716654, 26602816, 17287340, 20932473]
4. Binding partners, no direction known: CCT3 [HPRD, SPIKE; PMID 16169070]; HNRNPH2 [HINT, Lit-BM-17; PMID 26496610, 22365833]; MTNR1A [HINT, HPRD, SPIKE; PMID 17215244, 26514267, 17145710]

Intercellular roles and location: intracellular